Organism: Homo sapiens
Source: CORUM
Cell line: in vitro
Purification: cross-linking study
Reference: PMID 10215861

Subunits (2):
- GNPAT (glyceronephosphate O-acyltransferase): Dihydroxyacetone phosphate acyltransferase; 2 copies
- AGPS (alkylglycerone phosphate synthase): Alkyldihydroxyacetonephosphate synthase, peroxisomal

Complex: AGPS-GNPAT complex
Functions: peroxisome; lipid metabolic process; fatty acid metabolic process; fatty acid biosynthetic process; isoprenoid metabolic process; isoprenoid biosynthetic process; isoprenoid catabolic process; lipid biosynthetic process; fatty acid catabolic process; lipid catabolic process
